Selenocysteinyl-tRNA(Sec) biosynthesis in Rhodococcus jostii (strain RHA1)

Class: Aminoacyl-tRNA biosynthesis

Sub-pathway: L-seryl-tRNA(Sec) from L-serine and tRNA(Sec)
Step 1 of 1: Serine--tRNA ligase, gene serS (RHA1_ro04041), UniProt Q0S9E8, EC 6.1.1.11
  tRNA(Ser) + L-serine + ATP = L-seryl-tRNA(Ser) + AMP + diphosphate + H(+) [RHEA:12292]
  tRNA(Sec) + L-serine + ATP = L-seryl-tRNA(Sec) + AMP + diphosphate + H(+) [RHEA:42580]
  Location: Cytoplasm
  Evidence for the pathway: by sequence model
